RTG3 (SGD:S000000199)
Organism: Saccharomyces cerevisiae S288C
Type: Gene Ontology causal activity model

Annotated activities:
- RTG3 has DNA-binding transcription factor activity, RNA polymerase II-specific; input CIT2 [direct assay: PMID 9032238]
- RTG3 has RNA polymerase II-specific DNA-binding transcription factor binding; input CYC8 [physical interaction: PMID 9867831]
- RTG3 acts in mitochondria-nucleus signaling pathway [direct assay: PMID 9032238]
- RTG3 acts in positive regulation of transcription by RNA polymerase II [mutant phenotype: PMID 9242640]
- RTG3 acts in positive regulation of transcription by RNA polymerase II (input CIT2) [mutant phenotype: PMID 9032238]
- RTG3 acts in autophagy of mitochondrion [mutant phenotype: PMID 19840933]
- RTG3 acts in cellular response to oleic acid [mutant phenotype: PMID 12393187]
- RTG3 has sequence-specific DNA binding [high throughput direct assay: PMID 19158363]
Other statements:
- RTG3 (located in cytoplasm) [direct assay: PMID 10848632]
- RTG3 (located in nucleus) [direct assay: PMID 10848632]